MNXR196413: 5,6,7,8-tetrahydromonapterin:NADP+ oxidoreductase

Reaction: 5,6,7,8-tetrahydromonapterin (MNXM1102193) + NADP(+) (MNXM5) = 7,8-dihydromonapterin (MNXM1372630) + H(+) (MNXM1) + NADPH (MNXM738702)
Mass and charge balanced.
Compounds:
- 5,6,7,8-tetrahydromonapterin (MNXM1102193; chebi:71177), C9H15N5O4, charge 0, SMILES NC1=NC2=C(NC([C@H](O)[C@@H](O)CO)CN2)C(=O)N1
- NADP(+) (MNXM5; chebi:58349), C21H25N7O17P3, charge -3, SMILES NC(=O)C1=CC=C[N+]([C@@H]2O[C@H](COP(=O)([O-])OP(=O)([O-])OC[C@H]3O[C@@H](N4C=NC5=C4N=CN=C5N)[C@H](OP(=O)([O-])[O-])[C@@H]3O)[C@@H](O)[C@H]2O)=C1
- 7,8-dihydromonapterin (MNXM1372630; chebi:71175), C9H13N5O4, charge 0, SMILES NC1=NC2=C(N=C([C@H](O)[C@@H](O)CO)CN2)C(=O)N1
- H(+) (MNXM1; mnx:PROTON), H, charge 1, SMILES [H+]
- NADPH (MNXM738702; chebi:57783), C21H26N7O17P3, charge -4, SMILES NC(=O)C1=CN([C@@H]2O[C@H](COP(=O)([O-])OP(=O)([O-])OC[C@H]3O[C@@H](N4C=NC5=C4N=CN=C5N)[C@H](OP(=O)([O-])[O-])[C@@H]3O)[C@@H](O)[C@H]2O)C=CC1
EC numbers: 1.5.1.50 (dihydromonapterin reductase)

The same reaction in each source database:
- KEGG R11019 (5,6,7,8-tetrahydromonapterin:NADP+ oxidoreductase): 5,6,7,8-Tetrahydromonapterin + NADP+ <=> 7,8-Dihydromonapterin + NADPH + H+
- MetaCyc RXN0-6367: 5,6,7,8-tetrahydromonapterin + NADP+ <= 7,8-dihydromonapterin + NADPH + H+
- Rhea 34847: 7,8-dihydromonapterin + NADPH + H(+) = 5,6,7,8-tetrahydromonapterin + NADP(+)
